rhodoquinone-9 biosynthesis

Organisms with evidence: not recorded in this copy
Source: MetaCyc

Identifier: PWY-5889
Pathway class: Rhodoquinone Biosynthesis
Expected taxonomic range: Euglenozoa; Nematoda; Platyhelminthes

Reactions in order:
1. ubiquinone-9 + ammonium + H2O => rhodoquinone-9 + CO2 (RXN-9357)
   no enzyme is linked to this step in the database
